Zinc Acetate
Rattus norvegicus, Comparative Toxicogenomics Database, MeSH D019345

Zinc Acetate results in increased activity of protein:
- Alad (PMID 21360559)

Zinc Acetate results in decreased activity of protein:
- Gsr (PMID 17382203)

Interactions in context:
- Zinc Acetate inhibits the reaction [Dithiothreitol results in increased activity of ALAD protein] (PMID 21360559)
- [Zinc Acetate results in increased activity of ALAD protein] which results in increased chemical synthesis of Porphobilinogen (PMID 21360559)
- [Taurine co-treated with Zinc Acetate] inhibits the reaction [Doxorubicin results in increased expression of CASP3 protein] (PMID 26335259)
- Zinc Acetate inhibits the reaction [SCH 23390 binds to DRD1 protein] (PMID 9109525)
- Zinc Acetate inhibits the reaction [3-N-methylspiperone binds to DRD2 protein] (PMID 9109525)
- [Taurine co-treated with Zinc Acetate] results in increased expression of DUSP1 mRNA (PMID 26335259)
- [Taurine co-treated with Zinc Acetate] results in increased expression of DUSP1 protein (PMID 26335259)
- [Taurine co-treated with Zinc Acetate] results in increased expression of HMOX1 protein (PMID 26335259)
- [Taurine co-treated with Zinc Acetate] results in decreased expression of IL1B protein (PMID 27501764)
- [Taurine co-treated with Zinc Acetate] results in decreased expression of MAPK8 protein modified form (PMID 27501764)
- [Taurine co-treated with Zinc Acetate] results in decreased expression of MAPK9 protein modified form (PMID 27501764)
- [Taurine co-treated with Zinc Acetate] results in increased expression of UGT2B1 mRNA (PMID 26335259)

Effects on cell and tissue processes:
- [Taurine co-treated with Zinc Acetate] results in decreased bilirubin transport, in Serum (PMID 27501764)
- [[Taurine co-treated with Zinc Acetate] results in decreased bilirubin transport] which results in decreased abundance of Bilirubin, in Serum (PMID 27501764)
- [Taurine co-treated with Zinc Acetate] inhibits the reaction [Doxorubicin results in increased glutathione metabolic process], in Liver (PMID 26335259)
- [Taurine co-treated with Zinc Acetate] inhibits the reaction [[Doxorubicin results in increased glutathione metabolic process] which results in decreased abundance of Glutathione], in Liver (PMID 26335259)
- [Taurine co-treated with Zinc Acetate] results in decreased intrahepatic bile duct development, in Liver (PMID 27501764)
- [Taurine co-treated with Zinc Acetate] inhibits the reaction [Doxorubicin results in increased lipid oxidation], in Liver (PMID 26335259)
- [Taurine co-treated with Zinc Acetate] inhibits the reaction [[Doxorubicin results in increased lipid oxidation] which results in increased abundance of Malondialdehyde], in Liver (PMID 26335259)
- [Taurine co-treated with Zinc Acetate] inhibits the reaction [Doxorubicin results in increased positive regulation of apoptotic process], in Myocytes, Cardiac (PMID 26335259)
- [Taurine co-treated with Zinc Acetate] results in decreased positive regulation of apoptotic process, in Liver (PMID 27501764)
- Zinc Acetate results in increased positive regulation of apoptotic process, in Macrophages, Alveolar, Cell Line (PMID 33205376)
- Zinc Acetate results in decreased positive regulation of multicellular organism growth, in Body Regions (PMID 21360559)
- Zinc Acetate results in increased positive regulation of reactive oxygen species biosynthetic process, in Macrophages, Alveolar, Cell Line (PMID 33205376)
- [Taurine co-treated with Zinc Acetate] inhibits the reaction [Doxorubicin results in decreased positive regulation of superoxide dismutase activity], in Liver (PMID 26335259)
- [Taurine co-treated with Zinc Acetate] results in increased zinc ion homeostasis, in Serum (PMID 27501764)
- [[Taurine co-treated with Zinc Acetate] results in increased zinc ion homeostasis] which results in increased abundance of Zinc, in Serum (PMID 27501764)
